MEF2A (myocyte enhancer factor 2A)
Signalling relations curated in SPIKE. Organism: Homo sapiens.

- Member of: MEF2 (family)
- Upstream: SLC2A4RG activates (+) the regulation of SLC2A4 by MEF2A by physical interaction, acting on MEF2A [Armoni 2007, PMID 17317207]
- Downstream: MEF2A activates (+) SLC2A4 by transcription regulation [Armoni 2007, PMID 17317207]
- Interacts with: SMAD4 (IP) [PMID 16189514]; SMAD2 [PMID 11160896]; MAPK14 (IP) [PMID 16189514]; THRA (IP) [PMID 16189514]; TWIST1 [PMID 8633239]; MAPK7 (IP) [PMID 16189514]; SUMO1 (IP) [PMID 17036045]; HDAC4 [PMID 11792813]